N-acetylneuraminate degradation in Pectobacterium carotovorum subsp. carotovorum (strain PC1)

Class: Amino-sugar metabolism

Sub-pathway: D-fructose 6-phosphate from N-acetylneuraminate
Step 5 of 5: Glucosamine-6-phosphate deaminase, gene nagB (PC1_1203), UniProt C6DBY4, EC 3.5.99.6
  alpha-D-glucosamine 6-phosphate + H2O = beta-D-fructose 6-phosphate + NH4(+) [RHEA:12172]
  Regulation: Allosterically activated by N-acetylglucosamine 6-phosphate (GlcNAc6P).
  Function: Catalyzes the reversible isomerization-deamination of glucosamine 6-phosphate (GlcN6P) to form fructose 6-phosphate (Fru6P) and ammonium ion.
  Evidence for the pathway: by sequence model
